GPR87 (G protein-coupled receptor 87)
Signalling relations curated in SPIKE. Organism: Homo sapiens.

- Member of: Rhodopsin-delta (family)